glyceollin biosynthesis

Source: MetaCyc pathway diagram

Identifier: PWY-2762

Processes:
1. DMAPP + (-)-glycinol => diphosphate + (6αS,11αS)-2-dimethylallyl-3,6α,9-trihydroxypterocarpan
   catalysed by: trihydroxypterocarpan dimethylallyltransferase [chloroplast inner membrane] (inhibited by IPP [chloroplast inner membrane])
2. (6αS,11αS)-2-dimethylallyl-3,6α,9-trihydroxypterocarpan + NADPH + O2 + H+ => glyceollin III + 2 H2O + NADP+
   catalysed by: glyceollin synthase [endoplasmic reticulum] (inhibited by ketoconazole [endoplasmic reticulum], NADP+ [endoplasmic reticulum], glyceollin I [endoplasmic reticulum], thiocyanate [endoplasmic reticulum])
3. H+ + O2 + (6αS,11αS)-2-dimethylallyl-3,6α,9-trihydroxypterocarpan + NADPH => NADP+ + glyceollin II + 2 H2O
   catalysed by: glyceollin synthase [endoplasmic reticulum] (inhibited by ketoconazole [endoplasmic reticulum], NADP+ [endoplasmic reticulum], thiocyanate [endoplasmic reticulum], glyceollin I [endoplasmic reticulum])
4. DMAPP + (-)-glycinol => (6αS,11αS)-4-dimethylallyl-3,6α,9-trihydroxypterocarpan + diphosphate
   catalysed by: trihydroxypterocarpan dimethylallyltransferase [chloroplast inner membrane] (inhibited by IPP [chloroplast inner membrane])
5. H+ + NADPH + O2 + (6αS,11αS)-4-dimethylallyl-3,6α,9-trihydroxypterocarpan => 2 H2O + glyceollin I + NADP+
   catalysed by: glyceollin synthase (inhibited by thiocyanate, NADP+, ketoconazole, glyceollin I)
